Acvr1c (MGI:MGI:2661081)
GO-CAM causal activity model. Organism: Mus musculus.

Annotated activities:
- Acvr1c has activin binding [sequence orthology: GO_REF:0000008]
- Acvr1c acts causally upstream of or within negative regulation of insulin secretion [mutant phenotype: PMID 18480258]
- Acvr1c acts causally upstream of or within not determination of left/right symmetry [mutant phenotype: PMID 15485907]
- Acvr1c acts causally upstream of or within response to insulin [mutant phenotype: PMID 18480259]
- Acvr1c acts causally upstream of or within response to glucose [mutant phenotype: PMID 18480258]
- Acvr1c acts causally upstream of or within not in utero embryonic development [mutant phenotype: PMID 15485907]
- Acvr1c acts causally upstream of or within lipid storage [mutant phenotype: PMID 18480258]
- Acvr1c acts causally upstream of or within response to dietary excess [mutant phenotype: PMID 18480259]
- Acvr1c acts causally upstream of or within positive regulation of apoptotic process [sequence orthology: GO_REF:0000008]
- Acvr1c acts causally upstream of or within trophectodermal cell proliferation [sequence orthology: GO_REF:0000008]
- Acvr1c has not activin binding [sequence orthology: GO_REF:0000008]
Other statements:
- Acvr1c (located in cell surface) [sequence orthology: GO_REF:0000008]